Organisms with evidence: Agrobacterium tumefaciens, Arabidopsis thaliana col, Bacillus subtilis subtilis 168, Escherichia coli K-12 substr. MG1655, Euglena gracilis, Homo sapiens, Mammalia, Mus musculus, Nicotiana tabacum, Plasmodium falciparum, Rhizobiaceae, Rhodobacter sphaeroides, Saccharomyces cerevisiae, Synechocystis sp. PCC 6803 [Kato10]
Source: MetaCyc

Reaction steps:
1. uroporphyrinogen-III + 4 H+ => coproporphyrinogen III + 4 CO2 (EC 4.1.1.37)
   enzyme: uroporphyrinogen decarboxylase [Escherichia coli], encoded by hemE (b3997); located in cytosol
   enzyme: uroporphyrinogen decarboxylase [Homo sapiens], encoded by UROD (P06132)
   enzyme: uroporphyrinogen decarboxylase, gene not recorded; inhibited by N-ethylmaleimide, coproporphyrin I, uroporphyrin III, Cu2+, uroporphyrin I, Hg2+, porphobilinogen, phenylglyoxal, coproporphyrin III, iodoacetamide, haematoporphyrin IX
   enzyme: uroporphyrinogen decarboxylase [Nicotiana tabacum], encoded by UROD (Q42967); located in chloroplast stroma
   enzyme: uroporphyrinogen-III decarboxylase [Mus musculus], encoded by Urod (P70697)
   enzyme: uroporphyrinogen III decarboxylase [Bacillus subtilis], encoded by hemE (BSU10120); located in cytosol
   enzyme: uroporphyrinogen decarboxylase [Cereibacter sphaeroides], encoded by hemE
2. coproporphyrinogen III + oxygen + 2 H+ => protoporphyrinogen IX + 2 CO2 + 2 H2O (EC 1.3.3.3)
   enzyme: coproporphyrinogen III oxidase [Escherichia coli], encoded by hemF (b2436); cofactors: Mn2+; inhibited by protoporphyrin IX; located in cytosol
   enzyme: coproporphyrinogen III oxidase [Glycine max], encoded by CPO (P35055)
   enzyme: coproporphyrinogen III oxidase, gene not recorded
   enzyme: coproporphyrinogen III oxidase [Arabidopsis thaliana], encoded by HEMF1 (At1g03475); located in plastid
   enzyme: coproporphyrinogen-III oxidase [Homo sapiens], encoded by CPOX (P36551); located in mitochondrion
   enzyme: coproporphyrinogen III oxidase [Cereibacter sphaeroides], encoded by hemF; located in cytosol
3. protoporphyrinogen IX + 3 oxygen => protoporphyrin IX + 3 hydrogen peroxide (EC 1.3.3.4)
   enzyme: protoporphyrinogen IX oxidase [Nicotiana tabacum], encoded by PPXII (O24164); inhibited by acifluorfen; located in mitochondrion
   enzyme: protoporphyrinogen oxidase [Synechocystis sp. PCC 6803], encoded by hemJ (slr1790)
   enzyme: protoporphyrinogen oxidase [Homo sapiens], encoded by PPOX (P50336); cofactors: FAD; inhibited by acifluorfen; located in mitochondrion
   enzyme: protoporphyrinogen oxidase [Arabidopsis thaliana], encoded by PPOX (At4g01690); inhibited by acifluorfen
   enzyme: protoporphyrinogen oxidase [Escherichia coli], encoded by hemG (b3850); located in cytosol, membrane
4. protoporphyrin IX + Fe2+ <=> protoheme + 2 H+ (EC 4.98.1.1)
   enzyme: deferrochelatase [Escherichia coli], encoded by yfeX (b2431); located in cytosol
   enzyme: ferrochelatase [Escherichia coli], encoded by hemH (b0475); located in cytosol
   enzyme: deferrochelatase [Escherichia coli], encoded by efeB (b1019); located in periplasm (sensu Gram-negative Bacteria), cytosol
   enzyme: ferrochelatase [Homo sapiens], encoded by FECH (P22830); located in mitochondrion
   enzyme: ferrochelatase [Cereibacter sphaeroides], encoded by hemH; located in membrane
   enzyme: ferrochelatase [Synechocystis sp. PCC 6803], encoded by hemH

Genes (15): hemE, UROD, Urod, hemF, CPO, HEMF1, CPOX, PPXII, hemJ, PPOX, hemG, yfeX, hemH, efeB, FECH

The pathway described above is: heme b biosynthesis I (aerobic)

Identifier: HEME-BIOSYNTHESIS-II
Pathway class: Heme b Biosynthesis
Part of: superpathway of heme b biosynthesis from glutamate; superpathway of heme b biosynthesis from glycine
Linked pathways: heme b -> protoheme + (2E,6E)-farnesyl diphosphate + H2O => ferroheme o + diphosphate; uroporphyrinogen-III -> tetrapyrrole biosynthesis I (from glutamate)
Expected taxonomic range: Bacteria; Eukaryota
Key reactions: coproporphyrinogen III oxidase
References: PMID 170266, 14681421, 13680202, 20823222, 12177321, 15642094, 15078855

Summary:
General Background

Heme (protoheme, heme b) is an iron-containing prosthetic group found in many essential proteins including cytochromes and heme-containing globins. In addition to its role in oxidative metabolism, heme also functions as a regulatory molecule in transcription, translation, protein targeting, protein stability, and cellular differentiation.

Heme is a porphyrin member of the cyclic tetrapyrroles. Even though it is biosynthesized as heme b, different derivatives of protoheme can be formed that differ in modifications to the porphyrin ring, including how it is bound to the protein, such as heme o, heme a, heme c, and heme d.

About This Pathway

This pathway describes the common aerobic route for heme b biosynthesis. This pathway involves the enzymes coproporphyrinogen III oxidase and protoporphyrinogen oxidase, which require moelecular oxygen for their respective reactions.

There are several types of protoporphyrinogen oxidases: in most eukaryotes and many aerobic or facultative bacteria, such as Firmicutes, the enzyme is a FAD-dependent ~55 kDa protein encoded by the hemY gene. A number of γ-proteobacteria, including Escherichia coli, have another type of oxidase, a 21 kDa protein encoded by the hemG gene. Most archaea and many other bacteria, including the majority of cyanobacteria, have a third version of the enzyme, a 24 kDa protein encoded by hemJ [PMID 20823222].
